GPR18: pathway-derived functional interactions
Reactome functional interaction network. Organism: Homo sapiens.

GPR18 is acted on by [expression control] NFKB1, RAD21.
GPR18 is functionally linked, without direction, to [same complex, shared input] GNAI1, GNAI2, GNAI3, GNAT3, GNB1, GNG2.
GPR18 is inhibited by (-) [inhibition] GPSM1, GPSM3.